MNXR183606: 2-alkyl-3-oxoalkanoate reductase

Reaction: H(+) + NADPH + (2R)-2-decyl-3-oxotetradecanoate = NADP(+) + (2R,3S)-2-decyl-3-hydroxytetradecanoate
Mass and charge balanced.
Compounds:
- H(+) (MNXM1; mnx:PROTON), H, charge 1, SMILES [H+]
- NADPH (MNXM738702; chebi:57783), C21H26N7O17P3, charge -4, SMILES NC(=O)C1=CN([C@@H]2O[C@H](COP(=O)([O-])OP(=O)([O-])OC[C@H]3O[C@@H](N4C=NC5=C4N=CN=C5N)[C@H](OP(=O)([O-])[O-])[C@@H]3O)[C@@H](O)[C@H]2O)C=CC1
- (2R)-2-decyl-3-oxotetradecanoate (MNXM818409; metacycM:CPD-19859), C24H45O3, charge -1, SMILES CCCCCCCCCCCC(=O)[C@@H](CCCCCCCCCC)C(=O)[O-]
- NADP(+) (MNXM5; chebi:58349), C21H25N7O17P3, charge -3, SMILES NC(=O)C1=CC=C[N+]([C@@H]2O[C@H](COP(=O)([O-])OP(=O)([O-])OC[C@H]3O[C@@H](N4C=NC5=C4N=CN=C5N)[C@H](OP(=O)([O-])[O-])[C@@H]3O)[C@@H](O)[C@H]2O)=C1
- (2R,3S)-2-decyl-3-hydroxytetradecanoate (MNXM818408; metacycM:CPD-19858), C24H47O3, charge -1, SMILES CCCCCCCCCCC[C@H](O)[C@@H](CCCCCCCCCC)C(=O)[O-]
EC numbers: 1.1.1.412 (2-alkyl-3-oxoalkanoate reductase)

The same reaction in each source database:
- MetaCyc RXN-18565: (2R,3S)-2-decyl-3-hydroxytetradecanoate + NADP+ <= (2R)-2-decyl-3-oxotetradecanoate + NADPH + H+
- ModelSEED rxn40671: NADP + (2R,3S)-2-decyl-3-hydroxytetradecanoate = NADPH + H+ + (2R)-2-decyl-3-oxotetradecanoate
